ModelSEED biochemistry: EC 4.2.2

55 reactions.

digalacturonate lyase (rxn21843): Digalacturonate => D-Galacturonate + 5-keto-4-deoxyuronate. EC 4.2.2.-; dG'0 -8.6 +/- 0.5 kcal/mol (eQuilibrator); MetaCyc RXN-11459
4-(4-deoxy-alpha-D-galact-4-enuronosyl)-D-galacturonate synthase (rxn21844): H2O + trigalacturonate <=> D-Galacturonate + 4-(4-Deoxy-alpha-D-gluc-4-enuronosyl)-D-galacturonate. EC 4.2.2.-; dG'0 -1.7 +/- 0.5 kcal/mol (eQuilibrator); MetaCyc RXN-11460
delta4,5-unsaturated trigalacturonate lyase (rxn21845): delta4,5-unsaturated trigalacturonate => 4-(4-Deoxy-alpha-D-gluc-4-enuronosyl)-D-galacturonate + 5-keto-4-deoxyuronate. EC 4.2.2.-; dG'0 -8.9 +/- 0.4 kcal/mol (eQuilibrator); MetaCyc RXN-11461
unnamed reaction (rxn42478): Ulvan <=> 4-deoxy-L-threo-hex-4-enopyranosiduronate-alpha-L-rhamnopyranose 3-sulfate. EC 4.2.2.-; MetaCyc RXN-16486; not balanced as written (MI:C:-22/H:-32/O:-25/R:-3/S:-2|CI:3)
unnamed reaction (rxn43630): (nothing) => GlcNAc-1,6-anhMurNAc-L-Ala-gamma-D-Glu-DAP-D-Ala. EC 4.2.2.n1; MetaCyc RXN-17391; not balanced as written (MI:C:37/H:57/N:7/O:20|CI:-2)
unnamed reaction (rxn45884): a mature peptidoglycan (meso-diaminopimelate containing) <=> a mature peptidoglycan strand with 1,6-anhydro-MurNAc terminus + a mature peptidoglycan strand with GlcNAc terminus. EC 4.2.2.n2; MetaCyc RXN-17392
unnamed reaction (rxn47084): (nothing) => 4-deoxy-6-O-methyl-L-threo-hex-4-enopyranuronate. EC 4.2.2.e; MetaCyc RXN-19794; not balanced as written (MI:C:7/H:10/O:6)
Hyaluronate lyase (rxn06170): Hyaluronate => H2O + 3-(4-Deoxy-beta-D-gluc-4-enuronosyl)-N-acetyl-D-glucosamine. EC 4.2.2.1; dG'0 -14.5 +/- 0.7 kcal/mol (eQuilibrator); KEGG R02465
glucuronoglycosaminoglycan lyase (rxn19906): Hyaluronan <=> 4-Deoxy-beta-D-gluc-4-enuronosyl-(1,3)-N-acetyl-D-galactosamine. EC 4.2.2.1; MetaCyc HYALURONATE-LYASE-RXN; also called hyaluronate lyase; hyaluronidase [but cf. EC 3.2.1.35 (hyalurononglucosaminidase) and EC 3.2.1.36 (hyaluronoglucuronidase)]; mucinase; spreading factor; not balanced as written (MI:C:-14/H:-20/N:-1/O:-12/R:-2|CI:1)
unnamed reaction (rxn44955): Hyaluronan <=> 3-(4-Deoxy-beta-D-gluc-4-enuronosyl)-N-acetyl-D-glucosamine. EC 4.2.2.1; MetaCyc HYALURONATE-LYASE-RXN; not balanced as written (MI:C:-14/H:-20/N:-1/O:-12/R:-2|CI:1)
(1->4)-alpha-D-galacturonan reducing-end-disaccharide-lyase (rxn14062): (nothing) => 4-(4-Deoxy-alpha-D-gluc-4-enuronosyl)-D-galacturonate. EC 4.2.2.2, 4.2.2.9; KEGG R02361; MetaCyc 4.2.2.9-RXN; also called PATE; exo-PATE; exo-PGL; exopectate lyase; not balanced as written (MI:C:12/H:14/O:12|CI:-2)
(1->4)-alpha-D-galacturonan lyase (rxn14066): (nothing) <=> Oligosaccharides with 4-deoxy-alpha-D-gluc-4-enuronosyl group. EC 4.2.2.2; KEGG R08694; also called Poly(1,4-alpha-D-galacturonate)lyase; not balanced as written (MI:C:12/H:13/O:12/R:1|CI:-2)
pectate transeliminase (rxn18949): (nothing) <=> CPD-11244. EC 4.2.2.2; MetaCyc 4.2.2.2-RXN; also called (1->4)-alpha-D-galacturonan lyase; PGA lyase; PPase-N; Polygalacturonic acid trans-eliminase; not balanced as written (MI:C:18/H:20/O:18/R:1|CI:-3)
pectate lyase family protein (rxn31234): H2O => 4-(4-Deoxy-alpha-D-gluc-4-enuronosyl)-D-galacturonate. EC 4.2.2.2; not balanced as written (MI:C:12/H:12/O:11|CI:-2)
4.2.2.2-RXN.e (rxn37996): (nothing) <=> CPD-11244. EC 4.2.2.2; MetaCyc 4.2.2.2-RXN; also called (1->4)-alpha-D-galacturonan lyase; PGA lyase; PPase-N; Polygalacturonic acid trans-eliminase; not balanced as written (MI:C:18/H:20/O:18/R:1|CI:-3); obsolete duplicate of rxn18949
Poly(beta-D-1,4-mannuronide) lyase (rxn06460): Alginate <=> Oligouronides. EC 4.2.2.3; not balanced as written (MI:C:6/H:7/O:6/R:-2|CI:-1)
alginate lyase I (rxn18953): Polysaccharides-mannuronate-residues <=> H2O + Oligosaccharides-4-deoxy-L-erythrohex. EC 4.2.2.3; MetaCyc 4.2.2.3-RXN; also called alginase; alginase I; alginase II; alginate lyase
RXN-13033.c (rxn23332): 2 H+ + ALGINATE <=> H2O + Oligosaccharide-With-4-deoxy-D-gluc. EC 4.2.2.3; MetaCyc RXN-13033; not balanced as written (MI:C:-24/H:-29/O:-24/R:-1|CI:2)
unnamed reaction (rxn45982): ALGINATE <=> 4-deoxy-alpha-L-erythro-hex-4-enopyranuronate-beta-D-mannuronate. EC 4.2.2.3; MetaCyc 4.2.2.3-RXN; not balanced as written (MI:C:-18/H:-21/O:-19/R:-2|CI:3)
R_4__4_Deoxy_beta_D_gluc_4_enuronosyl__D_galacturonate_lyase (rxn00047): 4-(4-Deoxy-beta-D-gluc-4-enuronosyl)-D-galacturonate => 2 5-Dehydro-4-deoxy-D-glucuronate. EC 4.2.2.6; dG'0 -17.2 +/- 0.7 kcal/mol (eQuilibrator); KEGG R00064; also called 4-(4-Deoxy-beta-D-gluc-4-enuronosyl)-D-galacturonate lyase; R_4_4_Deoxy_beta_D_gluc_4_enuronosyl__D_galacturonate_lyase
4-(4-deoxy-alpha-D-galact-4-enuronosyl)-D-galacturonate lyase (rxn03042): 4-(4-Deoxy-alpha-D-gluc-4-enuronosyl)-D-galacturonate => 2 5-Dehydro-4-deoxy-D-glucuronate. EC 4.2.2.6; dG'0 -17.2 +/- 0.7 kcal/mol (eQuilibrator); KEGG R04382; also called 4-(4-Deoxy-alpha-D-gluc-4-enuronosyl)-D-galacturonate lyase
rxn07088 (rxn07088): H2O => D-Galacturonate + 5-Dehydro-4-deoxy-D-glucuronate. EC 4.2.2.6; not balanced as written (MI:C:12/H:14/O:12|CI:-2)
oligogalacturonide lyase (rxn20491): 4-(4-Deoxy-alpha-D-gluc-4-enuronosyl)-D-galacturonate <=> 2 5-keto-4-deoxyuronate. EC 4.2.2.6; MetaCyc OLIGOGALACTURONIDE-LYASE-RXN; Rhea 20269, 20270, 20271, 20272; also called OGTE; oligogalacturonate lyase; unsaturated oligogalacturonate transeliminase
heparin eliminase (rxn18954): HEPARIN <=> Oligosaccharide-With-4-deoxy-D-gluc. EC 4.2.2.7; MetaCyc 4.2.2.7-RXN; also called heparin lyase; heparinase; not balanced as written (MI:C:-18/H:-24/N:-2/O:-33/R:-1/S:-6|CI:7)
unnamed reaction (rxn41732): HEPARIN <=> 4-deoxy-2-O-sulfo-beta-L-erythro-hex-4-enopyranuronosyl-(1,4)-D-N-sulfoglucosamine 6-O-sulfate. EC 4.2.2.7; MetaCyc 4.2.2.7-RXN; not balanced as written (MI:C:-12/H:-15/N:-1/O:-20/R:-2/S:-3|CI:4)
heparin-sulfate eliminase (rxn18955): HEPARIN <=> Sulfate + Unstaurated-Sugars. EC 4.2.2.8; MetaCyc 4.2.2.8-RXN; also called heparin-sulfate lyase; heparitin-sulfate lyase; heparitinase I; heparitinase II; not balanced as written (CPDFORMERROR)
unnamed reaction (rxn46263): Heparan-Sulfate <=> 4-deoxy-beta-L-erythro-hex-4-enopyranuronosyl-(1,4)-D-N-sulfoglucosamine. EC 4.2.2.8; MetaCyc 4.2.2.8-RXN; not balanced as written (MI:C:-12/H:-17/N:-1/O:-14/R:-2/S:-1|CI:2)
unnamed reaction (rxn41908): an unsaturated pectate trisaccharide => 5-Dehydro-4-deoxy-D-glucuronate + 4-(4-Deoxy-alpha-D-gluc-4-enuronosyl)-D-galacturonate. EC 4.2.2.9; dG'0 -16.8 +/- 0.7 kcal/mol (eQuilibrator); MetaCyc RXN-11461
PL (rxn18938): (nothing) <=> CPD-12980. EC 4.2.2.10; MetaCyc 4.2.2.10-RXN, RXN-19781; also called (1->4)-6-O-methyl-alpha-D-galacturonan lyase; PMGL; PNL; endo-pectin lyase; not balanced as written (MI:C:7/H:9/O:6/R:1)
Poly(beta-D-1,4-mannuronide) lyase (rxn11993): Alginate <=> Oligouronide with 4-deoxy-alpha-L-erythro-hex-4-enopyranuronosyl group. EC 4.2.2.11, 4.2.2.3; KEGG R03706; not balanced as written (MI:C:6/H:7/O:6/R:-2|CI:-1)
poly(alpha-L-guluronate) lyase (rxn18939): Polysaccharides-with-L-guluronates <=> H2O + CPD-12981. EC 4.2.2.11; MetaCyc 4.2.2.11-RXN; also called L-guluronan lyase; L-guluronate lyase; alginase II; guluronate lyase
unnamed reaction (rxn41429): ALGINATE <=> 4-deoxy-alpha-L-erythro-hex-4-enopyranuronate-alpha-L-guluronate. EC 4.2.2.11; MetaCyc 4.2.2.11-RXN; not balanced as written (MI:C:-18/H:-21/O:-19/R:-2|CI:3)
xanthan lyase (rxn18940): Xanthan <=> CPD-12982 + beta-D-Man-4,6-pyruvate. EC 4.2.2.12; MetaCyc 4.2.2.12-RXN; not balanced as written (MI:C:-55/H:-81/O:-43/R:-1|CI:2)
unnamed reaction (rxn45463): Xanthan <=> beta-D-Man-4,6-pyruvate + CPD-12985. EC 4.2.2.12; MetaCyc 4.2.2.12-RXN; not balanced as written (MI:C:-55/H:-81/O:-43/R:-1|CI:2)
exo-(1->4)-alpha-D-glucan lyase (rxn18941): Alpha-D-Glucans <=> beta-D-Glucose + 1,5-Anhydro-D-fructose. EC 4.2.2.13; MetaCyc 4.2.2.13-RXN; also called (1->4)-alpha-D-glucan exo-4-lyase (1,5-anhydro-D-fructose-forming); GLase; alpha-(1->4)-glucan 1,5-anhydro-D-fructose eliminase; alpha-1,4-glucan exo-lyase; not balanced as written (MI:C:-12/H:-18/O:-10/R:-2)
unnamed reaction (rxn41354): Maltose => D-Glucose + 1,5-Anhydro-D-fructose. EC 4.2.2.13; dG'0 -14.1 +/- 0.7 kcal/mol (eQuilibrator); MetaCyc RXN-18914
glucuronan lyase (rxn18942): (nothing) <=> CPD-12985. EC 4.2.2.14; MetaCyc 4.2.2.14-RXN; also called (1,4)-beta-D-glucuronan lyase; (1->4)-beta-D-glucuronan lyase; not balanced as written (MI:C:6/H:6/O:6/R:1|CI:-1)
unnamed reaction (rxn45980): H2O <=> CPD-12985. EC 4.2.2.14; MetaCyc 4.2.2.14-RXN; not balanced as written (MI:C:6/H:4/O:5/R:1|CI:-1)
anhydrosialidase (rxn18943): N-ACETYLNEURAMINATE-GLYCOSIDES <=> 2,7-Anhydro-alpha-N-acetylneuraminic acid + ALPHA-SIALYL-GROUPS. EC 4.2.2.15; MetaCyc 4.2.2.15-RXN; also called anhydroneuraminidase; glycoconjugate sialyl-lyase (2,7-cyclizing); sialglycoconjugate N-acylneuraminylhydrolase (2,7-cyclizing); sialidase L; not balanced as written (CPDFORMERROR)
unnamed reaction (rxn46938): N-ACETYLNEURAMINATE-GLYCOSIDES <=> 2,7-Anhydro-alpha-N-acetylneuraminic acid + Alcohols. EC 4.2.2.15; MetaCyc 4.2.2.15-RXN
(2->6)-beta-D-fructan lyase (di-beta-D-fructofuranose-2,6':2',6-dianhydride-forming) (rxn18944): (nothing) => DFA IV. EC 4.2.2.16; MetaCyc 4.2.2.16-RXN; also called 2,6-beta-D-fructan D-fructosyl-D-fructosyltransferase (forming di-beta-D-fructofuranose 2,6':2',6-dianhydride); 2,6-beta-D-fructan lyase (di-beta-D-fructofuranose-2,6':2',6-dianhydride-forming); levan fructotransferase; levan fructotransferase (DFA-IV-forming); not balanced as written (MI:C:12/H:20/O:10)
inulin fructotransferase (DFA-I-producing) (rxn18946): (nothing) => DFA I. EC 4.2.2.17; MetaCyc 4.2.2.17-RXN; also called (2->1)-beta-D-fructan lyase (alpha-D-fructofuranose-beta-D-fructofuranose-1,2':2,1'-dianhydride-forming); 2,1-beta-D-fructan lyase (alpha-D-fructofuranose-beta-D-fructofuranose-1,2':2,1'-dianhydride-forming); inulin D-fructosyl-D-fructosyltransferase (1,2':1',2-dianhydride-forming); inulin D-fructosyl-D-fructosyltransferase (forming alpha-D-fructofuranose beta-D-fructofuranose 1,2':1',2-dianhydride); not balanced as written (MI:C:12/H:20/O:10)
inulase II (rxn18947): (nothing) => DFA III. EC 4.2.2.18; MetaCyc 4.2.2.18-RXN; also called (2->1)-beta-D-fructan lyase (alpha-D-fructofuranose-beta-D-fructofuranose-1,2':2,3'-dianhydride-forming); 2,1-beta-D-fructan lyase (alpha-D-fructofuranose-beta-D-fructofuranose-1,2':2,3'-dianhydride-forming); inulin D-fructosyl-D-fructosyltransferase (1,2':2,3'-dianhydride-forming); inulin D-fructosyl-D-fructosyltransferase (forming alpha-D-fructofuranose beta-D-fructofuranose 1,2':2,3'-dianhydride); not balanced as written (MI:C:12/H:20/O:10)
chondroitin ABC eliminase (ambiguous) (rxn18948): Dermatan-Sulfate <=> 4-Deoxy-beta-D-gluc-4-enuronosyl-(1,3)-N-acetyl-D-galactosamine 4-sulfate. EC 4.2.2.19, 4.2.2.20; MetaCyc 4.2.2.19-RXN, RXN-11617; also called ChS ABC lyase (ambiguous); ChS ABC lyase I; chondroitin ABC lyase (ambiguous); chondroitin sulfate ABC endoeliminase; not balanced as written (MI:C:-40/H:-57/N:-2/O:-42/R:-3/S:-3|CI:4)
chondroitin ABC eliminase (ambiguous) (rxn18950): Chondroitin-Sulfate-A <=> 4-Deoxy-beta-D-gluc-4-enuronosyl-(1,3)-N-acetyl-D-galactosamine 4-sulfate. EC 4.2.2.20; MetaCyc 4.2.2.20-RXN, 4.2.2.5-RXN; also called ChS ABC lyase (ambiguous); ChS ABC lyase I; chondroitin ABC lyase (ambiguous); chondroitin sulfate ABC endoeliminase; not balanced as written (MI:O:-1/R:-2)
chondroitin AC lyase (rxn21962): Chondroitin-Sulfate-C <=> 4-Deoxy-beta-D-gluc-4-enuronosyl-(1,3)-N-acetyl-D-galactosamine 6-sulfate. EC 4.2.2.20, 4.2.2.5; MetaCyc RXN-11572, RXN-11616; also called ChnAC; chondroitin AC eliminase; chondroitin sulfate lyase; chondroitinase (ambiguous); not balanced as written (MI:O:-1/R:-2)
chondroitin-sulfate-ABC exolyase (rxn18951): (nothing) => 4-Deoxy-beta-D-gluc-4-enuronosyl-(1,3)-N-acetyl-D-galactosamine 4-sulfate. EC 4.2.2.21; also called ChS ABC lyase (ambiguous); ChS ABC lyase II; chondroitin ABC eliminase (ambiguous); chondroitin ABC lyase (ambiguous); not balanced as written (MI:C:14/H:19/N:1/O:14/S:1|CI:-2)
chondroitin-sulfate-ABC exolyase (rxn21993): (nothing) => 4-Deoxy-beta-D-gluc-4-enuronosyl-(1,3)-N-acetyl-D-galactosamine 6-sulfate. EC 4.2.2.21; MetaCyc RXN-11615; also called ChS ABC lyase (ambiguous); ChS ABC lyase II; chondroitin ABC eliminase (ambiguous); chondroitin ABC lyase (ambiguous); not balanced as written (MI:C:14/H:19/N:1/O:14/S:1|CI:-2)
exopectate-lyase (rxn18952): (nothing) => delta4,5-unsaturated trigalacturonate. EC 4.2.2.22; MetaCyc 4.2.2.22-RXN; also called (1->4)-alpha-D-galacturonan reducing-end-trisaccharide-lyase; PelA; pectate lyase A; pectate trisaccharide-lyase; not balanced as written (MI:C:18/H:21/O:18|CI:-3)
unnamed reaction (rxn47542): (nothing) => an unsaturated pectate trisaccharide. EC 4.2.2.22; MetaCyc 4.2.2.22-RXN; not balanced as written (MI:C:18/H:21/O:18|CI:-3)
Rgase B (rxn22499): H2O + Rhamnogalacturonans-I <=> Delta-GalA-rhamnogalacturonan + Rhamnogalacturonan-L-Rhamnose. EC 4.2.2.23; MetaCyc RXN-12173; also called RG-lyase; RGL4; Rgl11A; Rgl11Y; not balanced as written (MI:C:-12/H:-19/O:-11|CI:1)
Rgase B (rxn22500): H2O + Rhamnogalacturonans-I <=> Delta-GalA-rhamnogalacturonan + Rhamnogalacturonan-L-Rhamnose. EC 4.2.2.23; MetaCyc RXN-12173; also called RG-lyase; RGL4; Rgl11A; Rgl11Y; not balanced as written (MI:C:-12/H:-19/O:-11|CI:1); obsolete duplicate of rxn22499
rhamnogalacturonan exolyase (rxn22730): Delta-GalA-rhamnogalacturonan <=> 2-O-(4-deoxy-beta-L-threo-hex-4-enopyranuronosyl)-alpha-L-rhamnopyranose + D-galacturonate-rhamnogalacturonan. EC 4.2.2.24; MetaCyc RXN-12268; also called YesX; alpha-L-rhamnopyranosyl-(1->4)-alpha-D-galactopyranosyluronate exolyase; not balanced as written (MI:C:12/H:19/O:11|CI:-1)
gellan lyase (rxn22731): Gellan <=> beta-D-4-Deoxy-delta4-GlcA-(1->4)-beta-D-Glc-(1->4)-alpha-L-Rha-(1->3)-beta-D-Glc. EC 4.2.2.25; MetaCyc RXN-12269; also called gellan beta-D-glucopyranosyl-(1->4)-D-glucopyranosyluronate lyase; not balanced as written (MI:C:-24/H:-37/O:-21/R:-2|CI:1)
unnamed reaction (rxn45454): CPD-12981 <=> 4-deoxy-L-erythro-hex-4-enopyranuronate. EC 4.2.2.26; MetaCyc RXN-13034; not balanced as written (MI:H:1/R:-1)